# PCBD1 deficiency in tetrahydrobiopterin biosynthesis
KEGG network element N00707, Homo sapiens
Type: Variant

Definition:
BH4OH -- PCBD1*

Steps:
1) The mutant PCBD1* fails to act on BH4OH (4a-Hydroxytetrahydrobiopterin).

Variants:
  5092v1 (PCBD1*)  PCBD1 deficiency

Metabolites:
  4a-Hydroxytetrahydrobiopterin (C15522)

Genes:
  PCBD1; pterin-4 alpha-carbinolamine dehydratase 1 (GeneID 5092)

Network maps:
  Phenylalanine and tyrosine metabolism (nt06016)

Diseases:
  Phenylketonuria (H00167)

References:
  Thony B et al. Hyperphenylalaninemia with high levels of 7-biopterin is associated with mutations in the PCBD gene encoding the bifunctional protein pterin-4a-carbinolamine dehydratase and transcriptional coactivator (DCoH). Am J Hum Genet 62:1302-11 (1998) PMID:9585615
